Pathway: L-methionine biosynthesis via de novo pathway
Organism: Halorubrum lacusprofundi (strain ATCC 49239 / DSM 5036 / JCM 8891 / ACAM 34)

Class: Amino-acid biosynthesis

Sub-pathway: O-acetyl-L-homoserine from L-homoserine
Step 1 of 1: Homoserine O-acetyltransferase, gene metXA (Hlac_2550), UniProt B9LTF0, EC 2.3.1.31
  L-homoserine + acetyl-CoA = O-acetyl-L-homoserine + CoA [RHEA:13701] PMID:28581482
  Location: Cytoplasm
  Function: Transfers an acetyl group from acetyl-CoA to L-homoserine, forming acetyl-L-homoserine.
  Evidence for the pathway: by sequence model
